Crkl (MGI:MGI:104686)
Organism: Mus musculus
Type: Gene Ontology causal activity model

Annotated activities:
- Crkl has RNA polymerase II-specific DNA-binding transcription factor binding [sequence orthology: PMID 29581031]
- Crkl acts causally upstream of or within pattern specification process (occurs in 4th branchial pouch) [genetic interaction: PMID 16399080]
- Crkl acts causally upstream of or within urogenital system development [mutant phenotype: PMID 28439006]
- Crkl acts causally upstream of or within blood vessel development (occurs in subclavian artery) [genetic interaction: PMID 16399080]
- Crkl acts causally upstream of or within heart development (results in development of interventricular septum) [genetic interaction: PMID 16399080]
- Crkl acts causally upstream of or within regulation of cell growth [direct assay: PMID 19307307]
- Crkl acts causally upstream of or within response to fibroblast growth factor [mutant phenotype: PMID 19307307]
- Crkl acts causally upstream of or within regulation of skeletal muscle acetylcholine-gated channel clustering [genetic interaction: PMID 26527617]
- Crkl acts causally upstream of or within regulation of gene expression [mutant phenotype: PMID 28439006]
- Crkl acts causally upstream of or within hippocampus development [genetic interaction: PMID 19074029]
- Crkl acts causally upstream of or within outflow tract morphogenesis [mutant phenotype: PMID 25658046]
- Crkl acts causally upstream of or within acetylcholine receptor signaling pathway [genetic interaction: PMID 26527617]
- Crkl acts causally upstream of or within positive regulation of ERK1 and ERK2 cascade [mutant phenotype: PMID 16399079]
- Crkl acts causally upstream of or within establishment of cell polarity [genetic interaction: PMID 25621495]
- Crkl acts causally upstream of or within blood vessel development (occurs in arch of aorta) [genetic interaction: PMID 16399080]
- Crkl acts causally upstream of or within anterior/posterior pattern specification (occurs in 1st branchial pouch) [genetic interaction: PMID 16399080]
- Crkl acts causally upstream of or within positive regulation of MAPK cascade [direct assay: PMID 19307307]
- Crkl acts causally upstream of or within cerebellar neuron development [genetic interaction: PMID 19074029]
- Crkl acts causally upstream of or within cerebral cortex development [genetic interaction: PMID 19074029]
- Crkl acts causally upstream of or within neuron migration [genetic interaction: PMID 19074029]
- Crkl acts causally upstream of or within helper T cell diapedesis [genetic interaction: PMID 25621495]
- Crkl acts causally upstream of or within anterior/posterior pattern specification (occurs in 4th branchial pouch) [genetic interaction: PMID 16399080]
- Crkl acts causally upstream of or within chordate pharynx development [mutant phenotype: PMID 25565927]
- Crkl acts causally upstream of or within single fertilization [mutant phenotype: PMID 28439006]
- Crkl acts causally upstream of or within pattern specification process (occurs in 3rd branchial pouch) [genetic interaction: PMID 16399080]
- Crkl acts causally upstream of or within animal organ morphogenesis [mutant phenotype: PMID 11242111]
- Crkl acts causally upstream of or within retinoic acid receptor signaling pathway [mutant phenotype: PMID 25565927]
- Crkl acts causally upstream of or within spermatogenesis [mutant phenotype: PMID 28439006]
- Crkl acts causally upstream of or within cranial skeletal system development [mutant phenotype: PMID 25565927]
- Crkl acts causally upstream of or within regulation of leukocyte migration [genetic interaction: PMID 25621495]
- Crkl acts causally upstream of or within regulation of dendrite development [genetic interaction: PMID 18477607]
- Crkl acts causally upstream of or within dendrite development [genetic interaction: PMID 19074029]
- Crkl acts causally upstream of or within reelin-mediated signaling pathway [genetic interaction: PMID 18477607]
- Crkl acts causally upstream of or within endothelin receptor signaling pathway [mutant phenotype: PMID 25565927]
- Crkl acts causally upstream of or within blood vessel development (occurs in 4th arch artery) [genetic interaction: PMID 16399080]
- Crkl acts causally upstream of or within cellular response to interleukin-7 [direct assay: PMID 29581031]
- Crkl acts causally upstream of or within cell chemotaxis [genetic interaction: PMID 25621495]
- Crkl acts causally upstream of or within male gonad development [mutant phenotype: PMID 28439006]
- Crkl acts causally upstream of or within T cell receptor signaling pathway [direct assay: PMID 18305217]
- Crkl acts causally upstream of or within anterior/posterior pattern specification (occurs in 3rd branchial pouch) [genetic interaction: PMID 16399080]
- Crkl acts causally upstream of or within thymus development (results in development of thymus) [genetic interaction: PMID 16399080]
- Crkl acts causally upstream of or within regulation of T cell migration [genetic interaction: PMID 25621495]
- Crkl acts causally upstream of or within B cell apoptotic process [mutant phenotype: PMID 29581031]
- Crkl acts causally upstream of or within anterior/posterior pattern specification (occurs in 2nd branchial pouch) [genetic interaction: PMID 16399080]
- Crkl acts causally upstream of or within regulation of cell adhesion mediated by integrin [genetic interaction: PMID 25621495]
- Crkl acts causally upstream of or within fibroblast growth factor receptor signaling pathway [mutant phenotype: PMID 16399079]
- Crkl acts causally upstream of or within lipid metabolic process [genetic interaction: PMID 29581031]
- Crkl acts causally upstream of or within parathyroid gland development (results in development of parathyroid gland) [genetic interaction: PMID 16399080]
- Crkl acts causally upstream of or within cellular response to xenobiotic stimulus [direct assay: PMID 29581031]
- Crkl acts causally upstream of or within activation of GTPase activity [genetic interaction: PMID 25621495]
- Crkl has protein binding; input Cblb [physical interaction: PMID 12697763]
- Crkl has protein binding; input Rapgef1 [physical interaction: PMID 12671687]
- Crkl has protein binding [physical interaction: PMID 12697763]
- Crkl has protein binding; input Sorbs1 [physical interaction: PMID 26527617]
- Crkl has protein binding; input Sorbs2 [physical interaction: PMID 26527617]
- Crkl has protein binding; input Fgfr1 [physical interaction: PMID 16399079]
- Crkl has protein binding; input Dab1 [physical interaction: PMID 15062102]
- Crkl has protein binding; input Fgfr2 [physical interaction: PMID 16399079]
Other statements:
- Crkl (located in synapse) [direct assay: PMID 26527617]
- Crkl (part of protein-containing complex) [direct assay: PMID 26527617]